Altered, Transcription of genes by the androgen receptor leads to Increase, Androgen receptor protein expression/abundance
Key event relationship 2909, AOP-Wiki
Upstream event: Altered, Transcription of genes by the androgen receptor
Downstream event: Increase, Androgen receptor protein expression/abundance

Part of:
- Androgen receptor activation leading to prostate cancer (AOP 495)